Reaction: H+ + NADPH + O2 + 7-Benzyloxyquinoline <-> H2O + NADP+ + Benzaldehyde + 7-Hydroxyquinoline (SABIO-RK)

Homo sapiens: quinine 3-monooxygenase (EC 1.14.14.55), CYP3A4 (P08684). Source: Cytochrome P450 3A4-catalyzed testosterone 6{beta}-hydroxylation stereochemistry, kinetic deuterium isotope effects, and rate-limiting steps (PMID 15772082).
  NADPH + H+ + O2 + 7-Benzyloxyquinoline => 7-Hydroxyquinoline + Benzaldehyde + H2O + NADP+; recombinant; pH 7.4, 37 °C; concentration(unknown compound) 3.2e-08 M, Km(7-Benzyloxyquinoline) 2.15e-05 ± 1.6e-06 M, concentration(7-Benzyloxyquinoline) 0 to 0.00025 M, kcat 0.02 ± 0.0006667 s^-1, Km(7-Benzyloxyquinoline) 1.4e-05 ± 1.1e-06 M, kcat 0.05333 ± 0.001167 s^-1, concentration(7-Benzyloxyquinoline) 0 to 0.00025 M
Salmo salar: unspecific monooxygenase (EC 1.14.14.1).
  O2 + 7-Benzyloxyquinoline + H+ + NADPH => NADP+ + 7-Hydroxyquinoline + H2O + Benzaldehyde; rate law Competitive inhibition; pH 7.4, 25 °C; Ki(Ketoconazole) 2.3e-06 M, concentration(Ketoconazole) 1e-06 to 4e-05 M, concentration(NADPH) 0.0005 M, concentration(7-Benzyloxyquinoline) 5e-07 to 0.00015 M
Sus scrofa: unspecific monooxygenase (EC 1.14.14.1).
  7-Benzyloxyquinoline + H+ + O2 + NADPH => 7-Hydroxyquinoline + NADP+ + Benzaldehyde + H2O; rate law Michaelis-Menten; pH 7.4, 37 °C; concentration(NADPH) 0.0005 M, concentration(unknown compound) 0.2 mg/ml, Km(7-Benzyloxyquinoline) 0.0001059 ± 3.83e-05 M, concentration(7-Benzyloxyquinoline) 1e-06 to 0.00015 M, Vmax 1.003e-07 ± 1.878e-08 mol s^-1 g^-1
Sus scrofa: unspecific monooxygenase (EC 1.14.14.1). Source: Comparison of three fluorescent CYP3A substrates in two vertebrate models: pig and Atlantic salmon (PMID 22436280).
  7-Benzyloxyquinoline + NADPH + H+ + O2 => H2O + Benzaldehyde + 7-Hydroxyquinoline + NADP+; tissue liver; rate law Michaelis-Menten; pH 7.4, 37 °C; concentration(unknown compound) 0.0002 g, Vmax 4.247e-08 ± 8.767e-09 mol s^-1 g^-1, Km(7-Benzyloxyquinoline) 5.28e-05 ± 2.66e-05 M, concentration(7-Benzyloxyquinoline) 1e-06 to 0.00015 M, concentration(NADPH) 0.0005 M
  H+ + O2 + NADPH + 7-Benzyloxyquinoline => NADP+ + H2O + 7-Hydroxyquinoline + Benzaldehyde; tissue liver; inhibited by Ketoconazole; rate law Noncompetitive inhibition; pH 7.4, 37 °C; concentration(7-Benzyloxyquinoline) 1e-06 to 0.00015 M, concentration(Ketoconazole) 1e-06 to 4e-05 M, Ki(Ketoconazole) 3.9e-06 M, concentration(NADPH) 0.0005 M
  7-Benzyloxyquinoline + NADPH + H+ + O2 => 7-Hydroxyquinoline + H2O + Benzaldehyde + NADP+; tissue liver; inhibited by Ketoconazole; rate law Noncompetitive inhibition; pH 7.4, 37 °C; concentration(Ketoconazole) 1e-06 to 4e-05 M, Ki(Ketoconazole) 5.8e-06 M, concentration(7-Benzyloxyquinoline) 1e-06 to 0.00015 M, concentration(NADPH) 0.0005 M